# CBX8 (chromobox 8)

Organism: Homo sapiens
Source: OmniPath curated transcription factor targets

Targets, with the resources that list them (1):
- CDKN1A (cyclin dependent kinase inhibitor 1A): TRRUST; PMID 23474493
